Class: transporter

Ligands:
- Approved drug: benzatropine (inhibitor, inhibition; pIC50 4.4; human; PMID 28176326)
- Approved drug: nimesulide (inhibitor, inhibition; pIC50 4.6; rat; PMID 24704252)
- cinromide (inhibitor, inhibition; pIC50 6.4; human; PMID 30589598)
- inhibitor CB3 (inhibitor, inhibition; pIC50 5.3; human; PMID 32180718)
- inhibitor E18 (inhibitor, inhibition; pIC50 5.5; human; PMID 32180718)
- inhibitor E4 (inhibitor, inhibition; pIC50 5.1; human; PMID 32180718)

Rank order of potency: L-leucine, L-methionine, L-isoleucine, L-valine > L-asparagine, L-phenylalanine, L-alanine, L-serine > L-threonine, glycine, L-proline (Human)

Target: B0AT1
Family: Neutral amino acid transporter subfamily
Genes: human SLC6A19; mouse Slc6a19; rat Slc6a19